enol-phenylpyruvic acid (Homo sapiens): relations recorded in HumanCyc
These relations were computed from reaction records, so a cited paper may support only one of the underlying steps.

enol-phenylpyruvic acid is produced from keto-phenylpyruvate.